hsa-miR-6887-3p
Mus musculus, miRTarBase

Content: experimentally tested microRNA to target interactions; genes are those of the organism named

Weak evidence from HITS-CLIP聽, PMID 24038734 (2):
- Asah2 (N-acylsphingosine amidohydrolase 2)
- Ptp4a2 (protein tyrosine phosphatase 4a2)
